Regulon: CcpB regulon
Organism: Lactobacillus rhamnosus GG
Source: RegPrecise 3
Regulator type: Transcription factor
Size: 2 genes in 1 operons
Method: comparative genomics reconstruction; positions are relative to the first gene's start codon
Biological process: unknown
Regulator family: LacI
Regulator locus tag: LGG_02273
Regulog: CcpB - Lactobacillaceae

Regulated operons:
- ywbB-ccpB. Site: CTGTAACGCGTTACAC at -240 (score 5.8). Genes: ywbB (LGG_02272): Predicted sugar phosphate hydrolase, HAD superfamily; ccpB (LGG_02273): Sugar utilization transcriptional regulator CcpB, LacI family.
